RHEA:58416: (E)-4-hydroxynon-2-en-1-ol + NADP(+) = (E)-4-hydroxynon-2-enal + NADPH + H(+)

Left side:
- (E)-4-hydroxynon-2-en-1-ol: CHEBI:142617; formula C9H18O2, charge 0; SMILES CCCCCC(O)/C=C/CO
- NADP(+) [NADP(3−)]: CHEBI:58349; formula C21H25N7O17P3, charge -3; SMILES NC(=O)c1ccc[n+]([C@@H]2O[C@H](COP(=O)([O-])OP(=O)([O-])OC[C@H]3O[C@@H](n4cnc5c(N)ncnc54)[C@H](OP(=O)([O-])[O-])[C@@H]3O)[C@@H](O)[C@H]2O)c1
Right side:
- (E)-4-hydroxynon-2-enal: CHEBI:58968; formula C9H16O2, charge 0; SMILES CCCCCC(O)/C=C/C=O
- NADPH [NADPH(4−)]: CHEBI:57783; formula C21H26N7O17P3, charge -4; SMILES NC(=O)C1=CN([C@@H]2O[C@H](COP(=O)([O-])OP(=O)([O-])OC[C@H]3O[C@@H](n4cnc5c(N)ncnc54)[C@H](OP(=O)([O-])[O-])[C@@H]3O)[C@@H](O)[C@H]2O)C=CC1
- H(+) [hydron]: CHEBI:15378; formula H, charge 1; SMILES [H+]
Reaction SMILES (left to right): CCCCCC(O)/C=C/CO.NC(=O)C1=CC=C[N+]([C@@H]2O[C@H](COP(=O)([O-])OP(=O)([O-])OC[C@H]3O[C@@H](N4C=NC5=C4N=CN=C5N)[C@H](OP(=O)([O-])[O-])[C@@H]3O)[C@@H](O)[C@H]2O)=C1>>[H]C(=O)/C=C/C(O)CCCCC.NC(=O)C1=CN([C@@H]2O[C@H](COP(=O)([O-])OP(=O)([O-])OC[C@H]3O[C@@H](N4C=NC5=C4N=CN=C5N)[C@H](OP(=O)([O-])[O-])[C@@H]3O)[C@@H](O)[C@H]2O)C=CC1.[H+]
Status: approved, chemically balanced.
Gene Ontology function: GO:0008106 alcohol dehydrogenase (NADP+) activity
Specific form of: a 4-hydroxynonen-1-ol + NADP(+) = a 4-hydroxynonenal + NADPH + H(+) (RHEA:58336)

Enzymes curated in Swiss-Prot (2 proteins, 1 organisms):
- Homo sapiens (Human): AKR1B15, Aldo-keto reductase family 1 member B15 (C9JRZ8; experimental; PMID:26222439); AKR1B10, Aldo-keto reductase family 1 member B10 (O60218; physiological direction right-to-left; experimental; PMID:19013440)

Literature: PMID:12807874, PMID:19013440
